yhjX
Escherichia coli K-12 MG1655, RegulonDB 14.5

Location: 3710799-3712007, reverse strand
Promoter sequences: the transcription start is the capital letter

Genes in order:
1. yhjX (b3547): putative transporter YhjX

Transcription units:
- yhjX, from promoter yhjXp (sigma70), start -36 from yhjX, sequence gatggcatttcatgccgtttttccccaggcataaagtgcacttcgttatggttgtcggcaGagatttttcctttttattac; activated by PyrR-pyruvate. Strong evidence, PMID 23222720, 22685278, 30624637.
